Reaction: Cyanidin 3-O-beta-D-glucoside + 1-O-4-Hydroxybenzoyl-beta-D-glucose <-> 4-Hydroxybenzoate + Cyanidin 3,7-di-O-beta-D-glucoside (SABIO-RK)
MetaNetX Reaction: MNXR172256

Delphinium grandiflorum: cyanidin 3-O-glucoside 7-O-glucosyltransferase (acyl-glucose) (EC 2.4.1.300).
  - 1-O-4-Hydroxybenzoyl-beta-D-glucose + Cyanidin 3-O-beta-D-glucoside => Cyanidin 3,7-di-O-beta-D-glucoside + 4-Hydroxybenzoate; recombinant; pH 6, 30 °C; kcat 0.036 ± 0.002 s^-1, concentration(Cyanidin 3-O-beta-D-glucoside) 0.0002 M, concentration(1-O-4-Hydroxybenzoyl-beta-D-glucose) 2e-05 to 8e-05 M, Km(1-O-4-Hydroxybenzoyl-beta-D-glucose) 6.29e-05 ± 8.7e-06 M, kcat/Km(1-O-4-Hydroxybenzoyl-beta-D-glucose) 580 M^-1 s^-1, concentration(unknown compound) 0.00484 to 0.0061 mg/ml
Also curated for: Delphinium grandiflorum EC 2.4.1.300 cyanidin 3-O-glucoside 7-O-glucosyltransferase (acyl-glucose) (PMID 20971893).